Curated chemical-gene interactions, Comparative Toxicogenomics Database
Organism: Oryctolagus cuniculus

Interactions in context:
- ALOX15 protein results in increased degradation of the compound (PMID 9448720)
- the compound inhibits the reaction [ALOX15 protein results in increased abundance of cholesteryl ester hydroperoxide] (PMID 9448720)
- Ascorbic Acid inhibits the reaction [ALOX15 protein results in increased degradation of the compound] (PMID 9448720)
- quercetin 3-O-glucopyranoside inhibits the reaction [ALOX15 protein results in increased degradation of the compound] (PMID 9448720)
- quercetin 4'-O-glucopyranoside inhibits the reaction [ALOX15 protein results in increased degradation of the compound] (PMID 9448720)
- quercetin 7-O-glucopyranoside inhibits the reaction [ALOX15 protein results in increased degradation of the compound] (PMID 9448720)
- Quercetin inhibits the reaction [ALOX15 protein results in increased degradation of the compound] (PMID 9448720)

Effects on cell and tissue processes:
- the compound inhibits the reaction [ALOX15 protein results in increased lipoprotein lipid oxidation] (PMID 9448720)

Compound: alpha-Tocopherol (MeSH D024502)
